RNU6-1085P (Homo sapiens): relations recorded in Comparative Toxicogenomics Database

RNU6-1085P is affected by aristolochic acid A [PMID 33212167].